# Solute carrier family 1
Organism: Homo sapiens
Source: HGNC, mainclass

Members (7):
- SLC1A1, SLC1A2, SLC1A3, SLC1A4, SLC1A5, SLC1A6, SLC1A7